Pathway: glycerophospholipid metabolism
Organism: Methanococcus maripaludis (strain C7 / ATCC BAA-1331)

Class: Membrane lipid metabolism

Member: Digeranylgeranylglyceryl phosphate synthase, gene MmarC7_0950, UniProt A6VHU1, EC 2.5.1.42
  sn-3-O-(geranylgeranyl)glycerol 1-phosphate + (2E,6E,10E)-geranylgeranyl diphosphate = 2,3-bis-O-(geranylgeranyl)-sn-glycerol 1-phosphate + diphosphate [RHEA:18109]
  Cofactors: Mg(2+)
  Location: Cell membrane; Multi-pass membrane protein
  Evidence for the pathway: by sequence model
Member: Geranylgeranylglyceryl phosphate synthase, gene MmarC7_1004, UniProt A6VHZ5, EC 2.5.1.41
  sn-glycerol 1-phosphate + (2E,6E,10E)-geranylgeranyl diphosphate = sn-3-O-(geranylgeranyl)glycerol 1-phosphate + diphosphate [RHEA:23404] PMID:25219966
  Cofactors: Mg(2+)
  Location: Cytoplasm
  Evidence for the pathway: experimental (PMID:25219966)
Member: Digeranylgeranylglycerophospholipid reductase, gene MmarC7_1386, UniProt A6VJ23, EC 1.3.-.-
  a 2,3-bis-O-(geranylgeranyl)-sn-glycerol 1-phospholipid + 8 AH2 => a 2,3-bis-O-phytanyl-sn-glycerol 1-phospholipid + 8 A [RHEA:64376]
  2,3-bis-O-(geranylgeranyl)-sn-glycerol 1-phosphate + 8 AH2 => 2,3-bis-O-(phytanyl)-sn-glycerol 1-phosphate + 8 A [RHEA:64368]
  CDP-2,3-bis-O-(geranylgeranyl)-sn-glycerol + 8 AH2 => CDP-2,3-bis-O-(phytanyl)-sn-glycerol + 8 A [RHEA:84207]
  archaetidylserine + 8 AH2 => 2,3-bis-O-phytanyl-sn-glycero-3-phospho-L-serine + 8 A [RHEA:84215]
  Cofactors: FAD
  Evidence for the pathway: by sequence model
Member: CDP-archaeol synthase, gene carS (MmarC7_0973), UniProt A6VHW4, EC 2.7.7.67
  2,3-bis-O-(geranylgeranyl)-sn-glycerol 1-phosphate + CTP + H(+) = CDP-2,3-bis-O-(geranylgeranyl)-sn-glycerol + diphosphate [RHEA:25690]
  Cofactors: Mg(2+)
  Location: Cell membrane; Multi-pass membrane protein
  Function: Catalyzes the formation of CDP-2,3-bis-(O-geranylgeranyl)-sn-glycerol (CDP-archaeol) from 2,3-bis-(O-geranylgeranyl)-sn-glycerol 1-phosphate (DGGGP) and CTP. This reaction is the third ether-bond-formation step in the biosynthesis of archaeal membrane lipids.
  Evidence for the pathway: by sequence model
Member: Glycerol-1-phosphate dehydrogenase [NAD(P)+], gene egsA (MmarC7_1225), UniProt A6VIL2, EC 1.1.1.261
  sn-glycerol 1-phosphate + NAD(+) = dihydroxyacetone phosphate + NADH + H(+) [RHEA:21412]
  sn-glycerol 1-phosphate + NADP(+) = dihydroxyacetone phosphate + NADPH + H(+) [RHEA:21416]
  Cofactors: Zn(2+)
  Location: Cytoplasm
  Evidence for the pathway: by sequence model
